memoquin
Gallus gallus, Comparative Toxicogenomics Database, MeSH C521476

Effects on cell and tissue processes:
- memoquin results in decreased cell population proliferation, in Telencephalon, Neurons, Cells, Cultured (PMID 22054058)
